Possible Homo sapiens genes, matched automatically to the figure's text: TRBV20OR9-2, TRA, TRB, TRD, TRG, CD4, PDCD1, RPL17, SNCA, SPATA2, HLA-C, CD274

Caption: Schematic representation of putative PD‐1 and PD‐L1 cancer immunotherapy pathways and their association with Th1 cells. Prepared using BioRender.com
Paper: mRNA–miRNA integration analysis of T‐cell exhaustion in sepsis from community‐acquired pneumonia. Sayaka Oda, et al. Acute Med Surg. 2025;12(1). PMC11963802, F5
Pathway figure: Putative PD‐1 and PD‐L1 cancer immunotherapy pathways and their association with Th1 cells
